palmitoyltransferase ZDHHC4
KEGG ortholog K20003
Symbol: ZDHHC4, SWF1
EC: 2.3.1.225

## Functional classification
KEGG Orthology (KO) > Brite Hierarchies > Protein families: genetic information processing > Membrane trafficking
Enzymes > 2. Transferases > 2.3  Acyltransferases > 2.3.1  Transferring groups other than aminoacyl groups > 2.3.1.225  protein S-acyltransferase
Membrane trafficking > SNARE > SNARE associated proteins > Palmitoyltransferases

## Genes in model organisms
Homo sapiens (human): ZDHHC4
Mus musculus (house mouse): Zdhhc4
Saccharomyces cerevisiae (budding yeast): SWF1
Arabidopsis thaliana (thale cress): AT3G04970
Rattus norvegicus (rat): Zdhhc4
Danio rerio (zebrafish): zdhhc4
Schizosaccharomyces pombe (fission yeast): swf1
Oryza sativa japonica (Japanese rice): 4332904

## Cross-references
COG: COG5273
GO: 0019706

## References
Valdez-Taubas J and Pelham H. Swf1-dependent palmitoylation of the SNARE Tlg1 prevents its ubiquitination and degradation. EMBO J 24:2524-32 (2005) doi:10.1038/sj.emboj.7600724
Ohno Y et al. Intracellular localization and tissue-specific distribution of human and yeast DHHC cysteine-rich domain-containing proteins. Biochim Biophys Acta 1761:474-83 (2006) doi:10.1016/j.bbalip.2006.03.010
